L-Arginine + Glycine = L-Ornithine + Guanidino-acetic acid ( Glycine and Serine metabolism )

Organism: Homo sapiens
Source: INOH (Pathway Commons 12) MI0020657

Steps:

Reaction 1: Methylation reaction
Equation: L-Arginine + Glycine <=> Guanidino-acetic acid + L-Ornithine
Takes place in: cell
Catalysed by: GATM
Follows, from another pathway: L-Alanine + Glyoxylic acid = Pyruvic acid + Glycine ( Glycine and Serine metabolism ); L-Tetrahydro-folic acid + L-Serine = 5,10-Methylene-tetrahydro-folic acid + Glycine + H2O ( Glycine and Serine metabolism ); Acetyl-CoA + Glycine = CoA + L-2-Amino-3-oxo-butanoic acid ( Glycine and Serine metabolism )

Members (1): GATM